Pathway figure: Diverging prefrontal cortex fiber connection routes to the subthalamic nucleus and the mesencephalic ventral tegmentum investigated with long range (normative) and short range (ex-vivo high resolution) 7T DTI
Paper: Diverging prefrontal cortex fiber connection routes to the subthalamic nucleus and the mesencephalic ventral tegmentum investigated with long range (normative) and short range (ex-vivo high resolution) 7T DTI. Volker A. Coenen, et al. Brain Struct Funct. 2022;227(1):23-47. PMC8741702, F14

Caption: Conceptual cartoon showing the medial pathway (slMFB, green) and the lateral pathway (HDP, blue) in coexistence. Emotional cues, memory of emotions and learning are represented in the medial OFC and the ventromedial PFC (not shown). Response inhibition to emotional cues is realized via the lateral OFC and its hyperdirect projections to the STN (“limbic hyperdirect pathway”). The functional role of the orbitofrontal cortex (OFC) is essentially similar to the description (Kringelbach and Rolls ; Kringelbach ). §, the slMFB is potentially a bi-directional pathway and is only shown as a descending pathway here. It has direct access to the mesencephalic ventral tegmentum; the wiring pattern and the projections of GABA-ergic interneurons in the region are not fully clear, but an axonal termination field (*) in the lateral VTA just medial to the STN has been described. ?, the role of Dopamine (DA) in the region is not fully clear. slMFB superolateral branch of the medial forebrain bundle; VTA ventral tegmental area; PRF prerubral field (field H of Forel), hatched region in midbrain inset represents mesencephalic ventral tegmentum; ICa internal capsule anterior limb; ICp posterior limb; lh lateral hypothalamus; CP cerebral peduncle; OFC orbitofrontal cortex; STN subthalamic nucleus; HDP hyperdirect pathways; PFC prefrontal cortex; dlPFC dorsolateral; m medial; a anterior; d dosal; hip hippocampus
